Source: MetaCyc pathway diagram

Processes:
1. a [carboxyl-carrier protein dimer]-N6-carboxybiotinyl-L-lysine + acetyl-CoA => malonyl-CoA + a [biotin carboxyl-carrier-protein dimer]-N6-biotinyl-L-lysine
   catalysed by: acyl CoA carboxylase holoenzyme (acyl CoA carboxylase biotin carboxylase subunit, acyl CoA carboxylase carboxyltransferase subunit, acyl CoA carboxylase biotin carboxyl carrier protein subunit); acetyl-/propionyl-coenzyme A carboxylase (AccA3, AccD6); acyl CoA carboxylase (AccC, PccB, AccB) (needs or is activated by Mg2+) (inhibited by coenzyme A, succinyl-CoA, (R)-methylmalonyl-CoA, malonyl-CoA); acetyl-CoA carboxyltransferase (AccA, AccD); acetyl-CoA carboxyltransferase (At2g38040, acetyl-CoA carboxyltransferase β subunit); acetyl-CoA carboxylase 1; acetyl-CoA carboxylase 2; acetyl-CoA carboxyltransferase (AccD, AccA) (inhibited by a pyrrolidine dione, dethiobiotin, moiramide B, an acyl-[acyl-carrier protein])
2. malonyl-CoA + acyl-carrier protein => coenzyme A + a malonyl-[acp]
   catalysed by: malonyl-CoA:ACP transacylase; MCT [membrane]; fatty acid synthase; [acyl-carrier protein] S-malonyltransferase; FabD; FabD (inhibited by coenzyme A, N-ethylmaleimide, iodoacetamide, acetyl-CoA, a malonyl-[acp], p-chloromercuribenzoate); YOR221C; fatty acid synthase, β subunit
3. a malonyl-[acp] + acetyl-CoA + H+ => CO2 + coenzyme A + an acetoacetyl-[acp]
   catalysed by: Fas; FabY; KASIII (inhibited by an acyl-[acyl-carrier protein], thiolactomycin); KAS III

The pathway described above is: fatty acid biosynthesis initiation (type II)

Identifier: PWY-4381
